MNXR153128: 3-keto-steroid reductase

Reaction: 4alpha-methylzymosterol (MNXM1104216) + NADP(+) (MNXM5) = intermediate-methylzymosterol-II (MNXM730542) + NADPH (MNXM738702)
Not balanced or not checked.
Compounds:
- 4alpha-methylzymosterol (MNXM1104216; chebi:1949), C28H46O, charge 0, SMILES CC(C)=CCC[C@@H](C)[C@H]1CC[C@H]2C3=C(CC[C@]12C)[C@@]1(C)CC[C@H](O)[C@@H](C)[C@@H]1CC3
- NADP(+) (MNXM5; chebi:58349), C21H25N7O17P3, charge -3, SMILES NC(=O)C1=CC=C[N+]([C@@H]2O[C@H](COP(=O)([O-])OP(=O)([O-])OC[C@H]3O[C@@H](N4C=NC5=C4N=CN=C5N)[C@H](OP(=O)([O-])[O-])[C@@H]3O)[C@@H](O)[C@H]2O)=C1
- intermediate-methylzymosterol-II (MNXM730542; seedM:cpd15213)
- NADPH (MNXM738702; chebi:57783), C21H26N7O17P3, charge -4, SMILES NC(=O)C1=CN([C@@H]2O[C@H](COP(=O)([O-])OP(=O)([O-])OC[C@H]3O[C@@H](N4C=NC5=C4N=CN=C5N)[C@H](OP(=O)([O-])[O-])[C@@H]3O)[C@@H](O)[C@H]2O)C=CC1

The same reaction in each source database:
- ModelSEED rxn12916 (3-keto-steroid reductase; C-3 sterol keto reductase (4-methylzymosterol); ERG27_1): NADPH + H+ + intermediate-methylzymosterol-II = NADP + 4-methylzymosterol
